4-hydroxy-3-polyprenylbenzoate 5-hydroxylase / 2-methoxy-6-polyprenylphenol 4-hydroxylase
KEGG ortholog K06126
Symbol: COQ6
EC: 1.14.15.45, 1.14.15.46

Reactions catalysed:
  3-Hexaprenyl-4-hydroxybenzoate + Oxygen <=> 3-Hexaprenyl-4,5-dihydroxybenzoate + H2O (R06865)
  4-Hydroxy-3-polyprenylbenzoate + 2 Reduced [2Fe-2S] ferredoxin + Oxygen + 2 H+ <=> 3,4-Dihydroxy-5-polyprenylbenzoate + 2 Oxidized [2Fe-2S] ferredoxin + H2O (R08770)
  2-Polyprenyl-6-methoxyphenol + 2 Reduced [2Fe-2S] ferredoxin + Oxygen + 2 H+ <=> 2-Methoxy-6-all-trans-polyprenyl-1,4-benzoquinol + 2 Oxidized [2Fe-2S] ferredoxin + H2O (R13426)
  2-Polyprenyl-6-methoxyphenol + Oxygen <=> 2-Polyprenyl-6-methoxy-1,4-benzoquinone + H2O (R08773)

Pathways:
  Ubiquinone and other terpenoid-quinone biosynthesis (map00130)
  Metabolic pathways (map01100)
  Biosynthesis of secondary metabolites (map01110)
  Biosynthesis of cofactors (map01240)

Modules:
  Ubiquinone biosynthesis, eukaryotes, 4-hydroxybenzoate + polyprenyl-PP => ubiquinone (M00128)

Diseases:
  Coenzyme Q10 deficiency (H00999)

Functional classification:
  Enzymes > 1. Oxidoreductases > 1.14  Acting on paired donors, with incorporation or reduction of molecular oxygen > 1.14.15  With reduced iron-sulfur protein as one donor, and incorporation of one atom of oxygen into the other donor > 1.14.15.45  4-hydroxy-3-polyprenylbenzoate 5-hydroxylase
  Enzymes > 1. Oxidoreductases > 1.14  Acting on paired donors, with incorporation or reduction of molecular oxygen > 1.14.15  With reduced iron-sulfur protein as one donor, and incorporation of one atom of oxygen into the other donor > 1.14.15.46  2-methoxy-6-polyprenylphenol 4-hydroxylase

Genes in model organisms:
  Homo sapiens (human): COQ6
  Mus musculus (house mouse): Coq6
  Drosophila melanogaster (fruit fly): Coq6
  Caenorhabditis elegans (nematode): coq-6
  Saccharomyces cerevisiae (budding yeast): COQ6
  Arabidopsis thaliana (thale cress): AT3G24200
  Rattus norvegicus (rat): Coq6
  Danio rerio (zebrafish): coq6
  Schizosaccharomyces pombe (fission yeast): coq6
  Oryza sativa japonica (Japanese rice): 4334721

Cross-references:
  COG: COG0654

References:
  Lai CH et al. Identification of novel human genes evolutionarily conserved in Caenorhabditis elegans by comparative proteomics. Genome Res 10:703-13 (2000) doi:10.1101/gr.10.5.703
  Gin P et al. The Saccharomyces cerevisiae COQ6 gene encodes a mitochondrial flavin-dependent monooxygenase required for coenzyme Q biosynthesis. J Biol Chem 278:25308-16 (2003) doi:10.1074/jbc.M303234200
  Ozeir M et al. Coq6 is responsible for the C4-deamination reaction in coenzyme Q biosynthesis in Saccharomyces cerevisiae. J Biol Chem 290:24140-51 (2015) doi:10.1074/jbc.M115.675744
